Reaction: NADH (MNXM10) + 2 H(+) (MNXM1) + (5Z,8Z,11Z,14Z,17Z)-eicosapentaenoate (MNXM727959) = neoabietadienal (MNXM165010) + NAD(+) (MNXM8) + H2O (WATER)
Mass and charge balanced.
Compounds:
- NADH (MNXM10; chebi:57945), C21H27N7O14P2, charge -2, SMILES NC(=O)C1=CN([C@@H]2O[C@H](COP(=O)([O-])OP(=O)([O-])OC[C@H]3O[C@@H](N4C=NC5=C4N=CN=C5N)[C@H](O)[C@@H]3O)[C@@H](O)[C@H]2O)C=CC1
- H(+) (MNXM1; mnx:PROTON), H, charge 1, SMILES [H+]
- (5Z,8Z,11Z,14Z,17Z)-eicosapentaenoate (MNXM727959; chebi:58562), C20H29O2, charge -1, SMILES CC/C=C\C/C=C\C/C=C\C/C=C\C/C=C\CCCC(=O)[O-]
- neoabietadienal (MNXM165010; metacycM:CPD-8711), C20H30O, charge 0, SMILES CC(C)=C1C=C2CCC3[C@](C)(CCC[C@@]3(C)C=O)[C@H]2CC1
- NAD(+) (MNXM8; chebi:57540), C21H26N7O14P2, charge -1, SMILES NC(=O)C1=CC=C[N+]([C@@H]2O[C@H](COP(=O)([O-])OP(=O)([O-])OC[C@H]3O[C@@H](N4C=NC5=C4N=CN=C5N)[C@H](O)[C@@H]3O)[C@@H](O)[C@H]2O)=C1
- H2O (WATER; mnx:WATER), H2O, charge 0, SMILES [H]O[H]

The same reaction in each source database:
- ModelSEED: H2O + NAD + neoabietadienal = NADH + 2 H+ + Eicosapentaenoic acid

Names: aldehyde dehydrogenase [NAD(P)+]; ALDEHYDE-DEHYDROGENASE-NADORNOP+-RXN.c.metaexp.5Z8Z11Z14Z17Z-EICOSAPENTAENOATE_CPD-8711_NAD_NADH; ALDH; aldehyde:NAD(P)+ oxidoreductase; aldehyde dehydrogenase [NAD(P)(+)]
EC numbers: 1.2.1.5 (aldehyde dehydrogenase [NAD(P)(+)])
Source identifiers: ModelSEED rxn36354
MetaNetX MNXR181673
